MNXR166447: reaction in the MetaNetX namespace

Reaction: 3,7-dideoxy-D-threo-hepto-2,6-diuolosonate = 3-dehydroquinate
Mass and charge balanced.
Compounds:
- 3,7-dideoxy-D-threo-hepto-2,6-diuolosonate (MNXM4319; chebi:58868), C7H9O6, charge -1, SMILES CC(=O)[C@@H](O)[C@H](O)CC(=O)C(=O)[O-]
- 3-dehydroquinate (MNXM736874; chebi:32364), C7H9O6, charge -1, SMILES O=C1C[C@@](O)(C(=O)[O-])C[C@@H](O)[C@@H]1O

The same reaction in each source database:
- Rhea 26014: 3,7-dideoxy-D-threo-hepto-2,6-diuolosonate = 3-dehydroquinate
